One subsystem of Ankrah2021 - Genome scale metabolic model of Drosophila gut microbe Acetobacter tropicalis (BioModels MODEL2002040004), a genome-scale metabolic model of Acetobacter tropicalis: 13 reactions and 18 genes.

1. GALM1r, EC 5.1.3.3
   D-Glucose <=> beta-D-glucose  (cytoplasm)
   Genes: AtDm6_0679

2. Phosphoglucomutase, EC 5.4.2.6, 5.4.2.2
   D-Glucose 1-phosphate <=> D-Glucose 6-phosphate  (cytoplasm)
   Genes: AtDm6_0659

3. Glucose-6-phosphate isomerase, EC 5.3.1.9
   D-Glucose 6-phosphate <=> D-Fructose 6-phosphate  (cytoplasm)
   Genes: AtDm6_0515

4. Glucose 6 phosphate isomerase, EC 5.3.1.9
   beta-D-Glucose 6-phosphate <=> D-Fructose 6-phosphate  (cytoplasm)
   Genes: AtDm6_0515

5. Glucose 6 phosphate isomerase, EC 5.3.1.9
   D-Glucose 6-phosphate <=> beta-D-Glucose 6-phosphate  (cytoplasm)
   Genes: AtDm6_0515

6. Fructose-bisphosphate aldolase, EC 4.1.2.13
   D-Fructose 1,6-bisphosphate <=> Dihydroxyacetone phosphate + Glyceraldehyde 3-phosphate  (cytoplasm)
   Genes: AtDm6_3501

7. Sedoheptulose 1,7-bisphosphate D-glyceraldehyde-3-phosphate-lyase, EC 4.1.2.13
   Sedoheptulose 1,7-bisphosphate <=> Dihydroxyacetone phosphate + D-Erythrose 4-phosphate  (cytoplasm)
   Genes: AtDm6_3501

8. Phosphoglycerate kinase, EC 2.7.2.3
   3-Phospho-D-glyceroyl phosphate + ADP <=> 3-Phospho-D-glycerate + ATP  (cytoplasm)
   Genes: AtDm6_1138

9. Phosphoglycerate mutase, EC 5.4.2.11
   3-Phospho-D-glycerate <=> D-Glycerate 2-phosphate  (cytoplasm)
   Genes: AtDm6_0460

10. Enolase, EC 4.2.1.11
   D-Glycerate 2-phosphate <=> H2O + Phosphoenolpyruvate  (cytoplasm)
   Genes: AtDm6_2894

11. Pyruvate kinase, EC 2.7.1.40
   ADP + H+ + Phosphoenolpyruvate => ATP + Pyruvate  (cytoplasm)
   Genes: AtDm6_0645

12. Alcohol dehydrogenase (ethanol), EC 1.1.1.1, 1.1.1.71, 1.2.1.10
   Ethanol + Nicotinamide adenine dinucleotide <=> Acetaldehyde + H+ + Nicotinamide adenine dinucleotide - reduced  (cytoplasm)
   Genes: AtDm6_0318 or AtDm6_1541 or AtDm6_1153 or AtDm6_0021 or AtDm6_0021 or AtDm6_0318 or AtDm6_1541 or AtDm6_1153

13. Aldehyde dehydrogenase (acetaldehyde, NAD), EC 1.2.1.3
   Acetaldehyde + H2O + Nicotinamide adenine dinucleotide => Acetate + 2 H+ + Nicotinamide adenine dinucleotide - reduced  (cytoplasm)
   Genes: AtDm6_1947 or AtDm6_2561 or AtDm6_2803 or AtDm6_2557 or AtDm6_3307 or AtDm6_3195

Subsystem: Glycolysis/gluconeogenesis